Reaction: Linoleoyl-ACP (n-C18 2ACP) (MNXM146580) + 1-octadec-9-12-15-trienoyl-sn-glycerol 3-phosphate (MNXM147682) = 1,2-dioctadec-9-12-15-trienoyl-sn-glycerol 3-phosphate (MNXM147353) + acyl carrier protein
Not balanced or not checked.
Compounds:
- Linoleoyl-ACP (n-C18 2ACP) (MNXM146580; biggM:octe_9_12_ACP)
- 1-octadec-9-12-15-trienoyl-sn-glycerol 3-phosphate (MNXM147682; biggM:1odec91215eg3p)
- 1,2-dioctadec-9-12-15-trienoyl-sn-glycerol 3-phosphate (MNXM147353; biggM:pa183_9_12_15)
- acyl carrier protein (named as in the source reaction)

The same reaction in each source database:
- BiGG: Acyl carrier protein + 1,2-dioctadec-9-12-15-trienoyl-sn-glycerol 3-phosphate = Linoleoyl-ACP (n-C18 2ACP) + 1-octadec-9-12-15-trienoyl-sn-glycerol 3-phosphate

Names: 1-octadec-enoyl-sn-glycerol 3-phosphate O-acyltransferase (n-C18 3)

Source identifiers: BiGG AGPAT183_9_12_16
MetaNetX MNXR154435
